TRIM16L: innate immunity interactions
Curated in InnateDB. Organism: Homo sapiens.

NLRP1 physically interacts with TRIM16L (physical interaction). anti tag coimmunoprecipitation, fibroblast, kidney cell line, PMID 16575408; coimmunoprecipitation, monocyte, histiocytic lymphoma cell, PMID 16575408
TRIM16L physically interacts with CASP1 (physical interaction). anti tag coimmunoprecipitation, fibroblast, kidney cell line, PMID 16575408; coimmunoprecipitation, monocyte, histiocytic lymphoma cell, PMID 16575408
TRIM16L physically interacts with IL1B (physical interaction). two hybrid, PMID 16575408; anti tag coimmunoprecipitation, fibroblast, kidney cell line, PMID 16575408; coimmunoprecipitation, monocyte, histiocytic lymphoma cell, PMID 16575408